Organism: Rhizorhabdus wittichii (strain DSM 6014 / CCUG 31198 / JCM 15750 / NBRC 105917 / EY 4224 / RW1) (Sphingomonas wittichii)

Member: Glucose-6-phosphate isomerase, gene pgi (Swit_2723), UniProt A5V9W3, EC 5.3.1.9
  alpha-D-glucose 6-phosphate = beta-D-fructose 6-phosphate [RHEA:11816]
  Location: Cytoplasm
  Function: Catalyzes the reversible isomerization of glucose-6-phosphate to fructose-6-phosphate.
  Evidence for the pathway: by sequence model

Pathway: gluconeogenesis (carbohydrate biosynthesis) in Rhizorhabdus wittichii (strain DSM 6014 / CCUG 31198 / JCM 15750 / NBRC 105917 / EY 4224 / RW1) (Sphingomonas wittichii).
